Operon: cyaR
Organism: Escherichia coli K-12 MG1655
Source: RegulonDB 14.5
Location: 2167114-2167200, forward strand
Promoter sequences: the transcription start is the capital letter

Genes in order:
1. cyaR (b4438): small regulatory RNA CyaR

Transcription units:
- cyaR, from promoter cyaRp (sigma70), start 0 from cyaR, sequence tggaaaattcttagaaaccgatcacatacagctgcatttattaaggttatcatccgtttcGctgaaaaacataacccataa; activated by CRP-cyclic-AMP; repressed by CpxR-phosphorylated; ends at a mapped terminator. Strong evidence, PMID 11445539, 18619465, 18978044.
- cyaR, from promoter cyaRp2 (sigma24), start 0 from cyaR, sequence tggaaaattcttagaaaccgatcacatacagctgcatttattaaggttatcatccgtttcGctgaaaaacataacccataa; activated by CRP-cyclic-AMP; repressed by CpxR-phosphorylated; ends at a mapped terminator. Strong evidence, PMID 11445539, 18619465, 18978044.
- cyaR, from promoter cyaRp3 (sigma38), start 0 from cyaR, sequence tggaaaattcttagaaaccgatcacatacagctgcatttattaaggttatcatccgtttcGctgaaaaacataacccataa; activated by CRP-cyclic-AMP; repressed by CpxR-phosphorylated; ends at a mapped terminator. Strong evidence, PMID 11445539, 18619465, 18978044.
